ovatodiolide
Rattus norvegicus, Comparative Toxicogenomics Database, MeSH C432447

Ovatodiolide analog results in decreased expression of protein:
- Abcc1, Abcg2 (PMID 39053793)

Ovatodiolide results in decreased expression of protein:
- Abcc1, Abcg2 (PMID 39053793)
